Relations of Homo sapiens CEACAM20 in Comparative Toxicogenomics Database, through Pathway Commons
Pathway Commons computed the links between genes from records about chemicals. Many just mean that two genes share a chemical or a treatment in the cited papers.

CEACAM20 has its expression controlled by INS [PMID 28628672].
CEACAM20 is affected by 3-isobutyl-1-methyl-7H-xanthine [PMID 28628672]; CGP 52608 [PMID 28238834]; N(alpha)-methyl-L-tryptophan [PMID 31054353]; N-Nitrosopyrrolidine [PMID 32234424]; O-methyleugenol [PMID 32234424]; aflatoxin B1 [PMID 27153756, 30157460]; benzo[a]pyrene [PMID 27901495, 32234424]; bisphenol A [PMID 28628672]; dexamethasone [PMID 28628672]; indometacin [PMID 28628672]; urethane [PMID 28818685].
CEACAM20 is in a complex with RORA.